MNXR141718: reaction in the MetaNetX namespace

Reaction: xanthine (MNXM174) + NADPH (MNXM738702) = NADP(+) (MNXM5) + 2-hydroxypurine (MNXM9844)
Not balanced or not checked.

The same reaction in each source database:
- SABIO-RK 6721: NADP+ + 2-Hydroxypurine = H+ + NADPH + Xanthine
